# PIGO, phosphatidylinositol glycan anchor biosynthesis, class O (Homo sapiens)

Lipid-related gene in the LIPID MAPS Proteome Database (LMP001314). Gene ID 84720. UniProt Q8TEQ8.

Synonyms: HPMRS2
Alternate names: GPI ethanolamine phosphate transferase 3; phosphatidylinositol-glycan biosynthesis class O protein
Map Location: 9p13.3
EC Number: 2.-.-.-
Summary: This gene encodes a protein that is involved in glycosylphosphatidylinositol (GPI)-anchor biosynthesis. The GPI-anchor is a glycolipid which contains three mannose molecules in its core backbone. The GPI-anchor is found on many blood cells and serves to anchor proteins to the cell surface. This protein is involved in the transfer of ethanolaminephosphate (EtNP) to the third mannose in GPI. At least three alternatively spliced transcripts encoding two distinct isoforms have been found for this gene. [provided by RefSeq, Jan 2011]
Disease: Hyperphosphatasia with mental retardation syndrome 2 (HPMRS2) [MIM
Function: Ethanolamine phosphate transferase involved in glycosylphosphatidylinositol-anchor biosynthesis. Transfers ethanolamine phosphate to the GPI third mannose which links the GPI-anchor to the C-terminus of the proteins by an amide bond (By similarity).
Pathway: Glycolipid biosynthesis; glycosylphosphatidylinositol- anchor biosynthesis.
Similarity: Belongs to the PIGG/PIGN/PIGO family. PIGO subfamily.
Subcellular Location: Endoplasmic reticulum membrane {ECO
Subunit: Forms a complex with PIGF. PIGF is required to stabilize PIGO (By similarity).
KEGG pathways: Glycosylphosphatidylinositol(GPI)-anchor biosynthesis; Metabolic pathways
Reactome pathways: Synthesis of glycosylphosphatidylinositol (GPI)
GO function: transferase activity (IEA)
GO process: cellular protein metabolic process (TAS); C-terminal protein lipidation (TAS); GPI anchor biosynthetic process (ISS); post-translational protein modification (TAS); preassembly of GPI anchor in ER membrane (TAS)
GO component: endoplasmic reticulum membrane (ISS); integral component of membrane (IEA); membrane (IDA)
Domains: Alkaline phosphatase-like, alpha/beta/alpha; Alkaline-phosphatase-like, core domain; Type I phosphodiesterase/nucleotide pyrophosphatase/phosphate transferase